L-glutamate degradation V (via hydroxyglutarate)

Organisms with evidence: Clostridium kluyveri, Metallosphaera sedula, Clostridium acetobutylicum, Pseudomonas putida, Methylibium petroleiphilum PM1, Clostridium beijerinckii, Pseudomonas simiae, Homo sapiens, Enterococcus faecalis, Cupriavidus necator, Escherichia coli str. K-12 substr. MG1655, Cereibacter sphaeroides, Clostridium acetobutylicum ATCC 824, Saccharomyces cerevisiae, Arabidopsis thaliana, Methanothermococcus thermolithotrophicus, Acidaminococcus fermentans, Peptoniphilus asaccharolyticus, Halobacterium salinarum
Source: MetaCyc
The source copy stores no step order; order and directions below are inferred from shared metabolites.

Reactions in order:
1. (E)-glutaconyl-CoA + H+ + Na+ => CO2 + crotonyl-CoA + Na+ [out] (EC 7.2.4.5; RXN-19739)
   enzyme: glutaconyl-CoA decarboxylase, gene not recorded
   follows step 7
2. H2O + crotonyl-CoA <=> (S)-3-hydroxybutanoyl-CoA (EC 4.2.1.150; RXN-11667)
   enzyme: (S)-3-hydroxybutanoyl-CoA hydro-lyase (crotonoyl-CoA-forming), gene not recorded (protein enoyl-CoA hydratase subunit)
   enzyme: crotonase [Clostridium kluyveri], encoded by crt1 (A5N5C7)
   enzyme: crotonyl-CoA hydratase [Metallosphaera sedula], encoded by Msed_0399 (A4YDS4)
   enzyme: (S)-3-hydroxybutanoyl-CoA hydratase, gene not recorded (protein enoyl-CoA hydratase)
   enzyme: 3-hydroxybutyryl-CoA dehydratase [Clostridium acetobutylicum], encoded by crt (CA_C2712); inhibited by crotonyl-CoA
   enzyme: (S)-3-hydroxybutanoyl-CoA dehydrogenase [Pseudomonas putida], encoded by ech
3. (S)-3-hydroxybutanoyl-CoA + NAD+ <=> acetoacetyl-CoA + NADH + H+ (EC 1.1.1.35; RXN-11662)
   enzyme: (S)-3-hydroxybutanoyl-CoA dehydrogeanse [Methylibium petroleiphilum PM1], encoded by mdpX (A2SP28)
   enzyme: (S)-3-hydroxybutyryl-CoA dehydrogenase [Metallosphaera sedula], encoded by Msed_0399 (A4YDS4)
   enzyme: hydroxybutyryl-coA dehydrogenase [Clostridium acetobutylicum], encoded by hbd (CA_C2708)
   enzyme: (S)-3-hydroxybutyryl-CoA dehydrogenase [Clostridium beijerinckii], encoded by hbd (Q8RMI3)
4. acetoacetyl-CoA + coenzyme A <=> 2 acetyl-CoA (EC 2.3.1.16, 2.3.1.9; ACETYL-COA-ACETYLTRANSFER-RXN)
   enzyme: acetyl-CoA C-acetyltransferase [Pseudomonas simiae], encoded by PS417_10515 (A0A1N7U0F8)
   enzyme: acetyl-CoA acetyltransferase [Homo sapiens], encoded by ACAT1 (P24752); activated by Na+ (allosteric), K+ (allosteric)
   enzyme: acetyl-CoA C-acetyltransferase [Enterococcus faecalis], encoded by mvaE (Q9FD70); inhibited by coenzyme A (competitive)
   enzyme: acetyl-CoA acetyltransferase [Clostridium kluyveri], encoded by thlA1 (A5N3I5); cofactors: L-selenomethionine
   enzyme: acetyl-CoA C-acetyltransferase, gene not recorded (protein acetyl-CoA C-acetyltransferase monomer)
   enzyme: acetyl-CoA acetyltransferase [Cupriavidus necator], encoded by phbA (H16_A1438)
   enzyme: acetyl-CoA C-acetyltransferase [Cupriavidus necator], encoded by bktB (H16_A1445)
   enzyme: acetoacetyl-CoA β-ketothiolase [Metallosphaera sedula], encoded by Msed_0656 (A4YEH9)
   enzyme: acetoacetyl-CoA thiolase, gene not recorded
   enzyme: acetyl-CoA acetyltransferase [Escherichia coli], encoded by atoB (b2224); inhibited by acetoacetyl-CoA; located in cytosol
   enzyme: acetyl-CoA acetyltransferase [Cereibacter sphaeroides], encoded by phaA (Q3IZW1)
   enzyme: acetyl-CoA acetyltransferase [Homo sapiens], encoded by ACAT2 (Q9BWD1)
   enzyme: acetyl-CoA acetyltransferase [Clostridium acetobutylicum], encoded by thl (CA_C2873); inhibited by iodoacetamide, 5,5'-dithio-bis-2-nitrobenzoate, coenzyme A (competitive), ATP, butanoyl-CoA; located in cytosol
   enzyme: acetyl-CoA C-acetyltransferase [Methylibium petroleiphilum PM1], encoded by Mpe_A3367 (A2SL81)
   enzyme: acetyl-CoA acetyltransferase [Saccharomyces cerevisiae], encoded by ERG10 (YPL028W); located in cytoplasm
   enzyme: acetyl-CoA acetyltransferase [Arabidopsis thaliana], encoded by AACT2, AACT1
   enzyme: acetyl-CoA acetyltransferase [Methanothermococcus thermolithotrophicus], encoded by mvaE (A0A384E138)
5. 2-oxoglutarate + NADH + H+ <=> (R)-2-hydroxyglutarate + NAD+ (EC 1.1.1.399; KETOGLUTREDUCT-RXN)
   enzyme: 2-oxoglutarate reductase, gene not recorded (protein 2-oxoglutarate reductase subunit); cofactors: a flavin
   enzyme: 2-oxoglutarate reductase ((R)-2-hydroxyglutarate-forming) [Escherichia coli], encoded by serA (b2913); inhibited by 3-phospho-D-glycerate (noncompetitive), 2-oxoglutarate (competitive), L-serine (allosteric), 3-phosphooxypyruvate (competitive), glycine (allosteric), 2-hydroxyglutarate (competitive); located in cytosol
6. acetyl-CoA + (R)-2-hydroxyglutarate => acetate + (R)-2-hydroxyglutaryl-CoA (EC 2.8.3.12; RXN-1082)
   enzyme: (R)-2-hydroxyglutarate CoA-transferase [Acidaminococcus fermentans], encoded by gctA (Acfer_1819) + gctB (Acfer_1818)
   follows step 4
7. (R)-2-hydroxyglutaryl-CoA => H2O + (E)-glutaconyl-CoA (EC 4.2.1.167; RXN-1083)
   enzyme: (R)-2-hydroxyglutaryl-CoA dehydratase, gene not recorded; cofactors: a [4Fe-4S] iron-sulfur cluster
   enzyme: (R)-2-hydroxyglutaryl-CoA dehydratase [Acidaminococcus fermentans], encoded by hgdB (Acfer_1814), hgdA (Acfer_1815)
8. butanoate + acetyl-CoA <=> butanoyl-CoA + acetate (EC 2.8.3.1, 2.8.3.8; R11-RXN)
   enzyme: acetate CoA-transferase [Clostridium kluyveri], encoded by cat3 (A5N390)
   enzyme: acetate CoA-transferase, gene not recorded
   follows step 4
9. crotonyl-CoA + 2 NADH + 2 oxidized ferredoxin [iron-sulfur] cluster => butanoyl-CoA + 2 NAD+ + 2 reduced ferredoxin [iron-sulfur] cluster (EC 1.3.1.109; RXN-16834)
   enzyme: butanoyl-CoA dehydrogenase (NAD+, ferredoxin), gene not recorded
   follows step 1
10. L-glutamate + H2O + NAD+ <=> 2-oxoglutarate + ammonium + NADH + H+ (EC 1.4.1.2; GLUTAMATE-DEHYDROGENASE-RXN)
   enzyme: glutamate dehydrogenase (NAD-dependent), gene not recorded (protein glutamate dehydrogenase α subunit)
   enzyme: NAD-dependent glutamate dehydrogenase [Saccharomyces cerevisiae], encoded by GDH2 (YDL215C)
   enzyme: glutamate dehydrogenase (NAD-dependent), gene not recorded (protein NAD-glutamate dehydrogenase subunit); activated by L-arginine, L-threonine, L-serine, L-lysine, L-histidine, L-methionine, L-asparagine, glycine, L-tryptophan, L-cysteine, L-valine, L-glutamine, L-alanine, L-tyrosine, L-leucine, L-aspartate, L-phenylalanine, L-isoleucine; inhibited by oxaloacetate (noncompetitive), hydroxylamine (competitive), adipate (competitive), succinate (noncompetitive), NADP+ (noncompetitive), glutarate (competitive), L-glutamate (noncompetitive), NADH (competitive), fumarate (noncompetitive), 2-oxoglutarate, (S)-malate (noncompetitive)
   enzyme: glutamate dehydrogenase, gene not recorded (protein glutamate dehydrogenase subunit)
   enzyme: glutamate dehydrogenase (NAD-dependent) [Arabidopsis thaliana], encoded by GDH2 (At5g07440)
   enzyme: glutamate dehydrogenase (NAD-dependent) [Peptoniphilus asaccharolyticus], encoded by gdhA (P28997)
   enzyme: glutamate dehydrogenase [Halobacterium salinarum], encoded by gdhA
   enzyme: glutamate dehydrogenase [Arabidopsis thaliana], encoded by GDH1

Genes (30): crt1, Msed_0399, crt, ech, mdpX, hbd, PS417_10515, ACAT1, mvaE, thlA1, phbA, bktB, Msed_0656, atoB, phaA, ACAT2, thl, Mpe_A3367, ERG10, AACT2, AACT1, serA, gctA, gctB, hgdB, hgdA, cat3, GDH2, gdhA, GDH1

Identifier: P162-PWY
Synonyms: L-glutamate fermentation
Pathway class: Fermentation to Acetate; Fermentation to Butanoate; L-glutamate Degradation
Expected taxonomic range: Bacillota; Fusobacteria
